VITAMIN B12 METABOLISM in Cricetulus griseus
Subsystem of iCHOv1, a genome-scale metabolic model of Cricetulus griseus. It holds 3 reactions and 1 gene.

1. NADH:cob(III)alamine oxidoreductase, EC 1.16.1.3
   2 Aquacob(III)alamin + H+ + NADH => 2 Cob II alamin C62H88CoN13O14P + 2 H2O + NAD+  (cytosol)
   MetaNetX MNXR96473

2. RE2493
   S-Adenosyl-L-methionine + Cob II alamin C62H88CoN13O14P => Methylcobalamin + S-Adenosyl-L-homocysteine + 4 H+  (cytosol)
   MetaNetX MNXR103686

3. Cob(I)alamin adenosyltransferase, mitochondrial, EC 2.5.1.17
   ATP + Cob(I)alamin + H+ <=> Adenosylcobalamin + Inorganic triphosphate  (mitochondria)
   Genes: Mmab
   KEGG R01492; MetaNetX MNXR96476